DNA-directed RNA polymerases I, II, and III subunit RPABC1 (gene POLR2E, UniProt P19388, HMDBP11911, locus 19p13.3); also called RNA polymerases I, II, and III subunit ABC1, DNA-directed RNA polymerase II 23 kDa polypeptide, DNA-directed RNA polymerase II subunit E, RPB5 homolog, XAP4

Organism: Homo sapiens
Specific function: DNA-dependent RNA polymerase catalyzes the transcription of DNA into RNA using the four ribonucleoside triphosphates as substrates. Common component of RNA polymerases I, II and III which synthesize ribosomal RNA precursors, mRNA precursors and many functional non-coding RNAs, and small RNAs, such as 5S rRNA and tRNAs, respectively. Pol II is the central component of the basal RNA polymerase II transcription machinery. Pols are composed of mobile elements that move relative to each other. In Pol II, POLR2E/RPB5 is part of the lower jaw surrounding the central large cleft and thought to grab the incoming DNA template. Seems to be the major component in this process (By similarity).

Reactions
reaction R00435 (experimental data)
reaction R00441 (experimental data)
reaction R00442 (experimental data)
reaction R00443 (experimental data)

Pathways
Cytosolic DNA-sensing pathway (map04623); Epstein-Barr virus infection (map05169); Huntington disease (map05016); Purine metabolism (map00230); Pyrimidine metabolism (map00240); RNA polymerase (map03020)

Associated metabolites
Adenosine triphosphate; Pyrophosphate; Guanosine triphosphate; Cytidine triphosphate; Uridine triphosphate

Gene Ontology
Biological process: transcription elongation from RNA polymerase II promoter; transcription elongation from RNA polymerase III promoter; termination of RNA polymerase III transcription; 7-methylguanosine mRNA capping; transcription-coupled nucleotide-excision repair; protein phosphorylation; mRNA splicing, via spliceosome; positive regulation of viral transcription; transcription initiation from RNA polymerase II promoter; viral reproduction; virus-host interaction
Cellular component: DNA-directed RNA polymerase II, core complex
Molecular function: DNA-directed RNA polymerase activity; DNA binding